A biochemical reaction

## Equation
Geranyl diphosphate + H2O <=> (R)-(+)-alpha-Terpineol + Diphosphate

## Compounds
* H2O (C00001, H2O)
* Diphosphate (C00013, H4P2O7)
* Geranyl diphosphate (C00341, C10H20O7P2)
* (R)-(+)-alpha-Terpineol (C09902, C10H18O)

## Substrate-product pairs
* Geranyl diphosphate / (R)-(+)-alpha-Terpineol (RC02773)

The reaction described above: geranyl-diphosphate diphosphate-lyase [cyclizing, (+)-alpha-terpineol-forming]
KEGG reaction R09968

## Enzymes
* (+)-alpha-terpineol synthase (EC 4.2.3.112)

## Cross-references
* RHEA: 32558
